Pathway figure: SIRT6 in Aging, Metabolism, Inflammation and Cardiovascular Diseases
Paper: SIRT6 in Aging, Metabolism, Inflammation and Cardiovascular Diseases. Zhenyang Guo, et al. Aging Dis. 2022 Dec 1;13(6):1787-1822. PMC9662279, F7
Text mining of the figure suggests these Homo sapiens genes: SIRT6, REL, SMAD3, FOXD1, ATG12, MTOR, RHEB, SP1, GATA4

Caption: The roles played by SIRT6 in myocardial diseases. At c-Jun target gene promoters, SIRT6 interacts with c-Jun and deacetylates H3K9 to inhibit the expression of IGF signaling-related genes downstream of C-Jun, such as FoxO1, IGF2, IGF2R and Akt, attenuating cardiac hypertrophy and heart failure. SIRT6 also inhibits the phosphorylation of Akt to suppress its activation. Phosphorylated Akt promotes p300 phosphorylation and subsequent expression of NF-κB target genes, such as BNP and ANF, leading to the development of myocardial hypertrophy. In addition, phosphorylated Akt facilitates phosphorylation of FoxO3 and its subsequent nuclear export to inhibit autophagic gene expression, including Atg8, Atg12 and Gabarapl1, promoting pathological growth of cardiomyocytes. EGCG has been shown to upregulate SIRT6 activity by enhancing NMNAT activity and subsequently increasing NAD+ levels. In addition, the novel PARP-1 inhibitor AG-690 inhibits PARP-1 activity to maintain NAD+ intracellular levels, thereby upregulating SIRT6 activity. SIRT6 inhibits the expression and transcriptional activity STAT3 to hinder the expression of its target genes BNP and ANF. In addition, SIRT6 both inhibits NFATc4 expression and deacetylates NFATc4 to promote its nuclear export and subsequent degradation, suppressing the expression of its downstream genes BNP and ANF. On the promoters of mTOR signaling genes, SIRT6 interacts with Sp1 to repress the expression of related proteins, including mTOR, Rheb and p70S6K, thereby inhibiting both the synthesis of abnormal proteins and development of myocardial hypertrophy. In the promoter of Bcl-2, SIRT6 initially occupies this region via its property of high nucleosome-binding affinity and recruits TIP60. GATA4 recognizes the GATA sequence and subsequently interacts with SIRT6 via its C-terminal Zn-finger to form the SIRT6-TIP60-GATA4 complex. In this complex, SIRT6 deacetylase activity is repressed by GATA4, while TIP60 enhances GATA4 transcriptional activity and the acetylation level of local histones, ensuring the transcription of Blc-2. CircITCH sponges miR-330-5p to upregulate SIRT6 expression, attenuating reactive oxygen species (ROS) formation, DNA damage and cardiotoxicity. By deacetylating H3K9 and H3K56, SIRT6 inhibits the expression of TGF-β signaling-related proteins, such as SMAD3, TGF-β1 and TGF-β2. In addition, SIRT6 deacetylates SMAD3 at K333 and K378 to repress its transcriptional activity. SIRT6 deacetylates FoxO1 to promote its degradation, and SIRT6-mediated deacetylation of H3K9 within the PDK4 promoter also suppresses FoxO1 binding to this region, thereby reducing PDK4 expression and the subsequent accumulation of pyruvate and maintaining cardiac function. SIRT6 also inhibits myostatin expression to prevent the development of heart failure and its complications. After cardiac ischemia/reperfusion (I/R), SIRT6 upregulates AMPK activity and downregulates NF-κB signaling pathway activation, reducing cellular ROS levels and attenuating myocardial apoptosis. In addition, SIRT6 inhibits FoxO3 phosphorylation in an AMPK-dependent manner, and SIRT6 promotes FoxO3 nuclear translocation to induce FoxO3 target gene expression and reduce ROS production.
